solute carrier family 35, member E3
KEGG ortholog K15285
Symbol: SLC35E3

[Functional classification]
- KEGG Orthology (KO) > Brite Hierarchies > Protein families: signaling and cellular processes > Transporters
- Transporters > Solute carrier family (SLC) > SLC35: Nucleoside-sugar transporter

[Genes in model organisms]
- Homo sapiens (human): SLC35E3
- Mus musculus (house mouse): Slc35e3
- Arabidopsis thaliana (thale cress): AT1G06890, AT2G28315, AT2G30460
- Rattus norvegicus (rat): Slc35e3
- Danio rerio (zebrafish): slc35e3
- Oryza sativa japonica (Japanese rice): 4325183, 4327569, 4330044, 4337925, 4341132, 4348916

[References]
- Ishida N and Kawakita M. Molecular physiology and pathology of the nucleotide sugar transporter family (SLC35). Pflugers Arch 447:768-75 (2004) doi:10.1007/s00424-003-1093-0
